Relations of Homo sapiens BCL2L2 in Comparative Toxicogenomics Database, through Pathway Commons
Pathway Commons computed the links between genes from records about chemicals. Many just mean that two genes share a chemical or a treatment in the cited papers.

BCL2L2 has its expression controlled by INS [PMID 26364587, 28628672]; MIR630 [PMID 21274007]; SIRT1 [PMID 24557422]; TNF [PMID 30096344].
BCL2L2 is affected by 17beta-estradiol [PMID 24481588, 31646340]; 2,2',4,4'-Tetrabromodiphenyl ether [PMID 27589474]; 2,3,7,8-tetrachlorodibenzodioxine [PMID 16039398, 33387578]; 3-isobutyl-1-methyl-7H-xanthine [PMID 28628672]; Arsenic Trioxide [PMID 27430728]; Delta(9)-tetrahydrocannabinol [PMID 16039398]; N-methyl-4-phenylpyridinium [PMID 26364587]; Resveratrol [PMID 22748497, 22971900, 24557422]; Silver [PMID 21611810]; acrylamide [PMID 32763439]; arsenite(3-) [PMID 31646340]; atrazine [PMID 18585445, 22378314]; bisphenol A [PMID 21277958, 28628672, 29275510, 30816183, 30903817, 32145629 and 3 more]; bortezomib [PMID 18928586]; cadmium atom [PMID 31646340]; cadmium dichloride [PMID 12160620]; carnosic acid [PMID 24557422]; cobalt dichloride [PMID 19376846]; crocidolite asbestos [PMID 23634900]; curcumin [PMID 16101141, 27430728]; cyclosporin A [PMID 20106945]; deguelin [PMID 33512557]; dexamethasone [PMID 28628672]; dihydromyricetin [PMID 27539140]; dioxygen [PMID 24557422].
BCL2L2 is affected by erlotinib hydrochloride [PMID 23894143]; fulvestrant [PMID 31646340]; geraniol [PMID 21371438]; indometacin [PMID 28628672]; methylparaben [PMID 24481588]; niclosamide [PMID 23894143]; paracetamol [PMID 25704631]; picoxystrobin [PMID 33512557]; pinostrobin [PMID 37164308]; propylparaben [PMID 24481588]; quercetin [PMID 21632981]; rotenone [PMID 23186747, 33512557]; silver molecular entity [PMID 30096344]; sodium chromate [PMID 14971655]; sunitinib [PMID 31533062]; tetrathiomolybdate(2-) [PMID 19323979]; troglitazone [PMID 16149072]; tunicamycin [PMID 22378314]; valproic acid [PMID 17963808, 25979313, 29154799]; zoledronic acid [PMID 19036117].